Automatic matches of the figure's words to Homo sapiens gene names (unchecked): SI, IMPACT, AR, MEPE
Automatic matches of the figure's words to Mus musculus gene names (unchecked): Impact, Ps, Ar, Mepe

Caption: Gene ontology analysis of all proteins considered altered throughout the analyzed reports. A gene ontology approach was used to assess pathway impact and enrichment (here presented by the p-value and color scheme in (A)) of all proteins described as altered between controls and SCZ in at least one study (), represented here as a scatter plot []. The blue circle highlights a cluster of ontologies, all belonging to metabolic pathways. From the pathways shown as enriched by this list of proteins, two were selected and their visual representation was obtained through the KEGG Mapper Color tool [,]: (B) cholesterol metabolism and (C) complement and coagulation cascades. In these KEGG panels, the proteins found in any of the studies are shown in orange, and proteins found to be altered in at least two studies are highlighted in red or blue when the protein is always found to be up- or down-regulated in SCZ cases (respectively) or highlighted in green when the results from the two or more studies are contradictory.
Paper: Systematic Review and Meta-Analysis of Mass Spectrometry Proteomics Applied to Human Peripheral Fluids to Assess Potential Biomarkers of Schizophrenia. João E. Rodrigues, et al. Int J Mol Sci. 2022 May;23(9):4917. PMC9105255, F6
Pathway figure: Systematic Review and Meta-Analysis of Mass Spectrometry Proteomics Applied to Human Peripheral Fluids to Assess Potential Biomarkers of Schizophrenia
